ACHE, acetylcholinesterase (Macaca mulatta)
===========================================

Lipid-related gene in the LIPID MAPS Proteome Database (LMP013699). Gene ID 713370. UniProt Q67BC1.

Alternate names: acetylcholinesterase; acetylcholinesterase isoform E4-E6; acetylcholinesterase (Yt blood group);
Map Location: chromosome:3
Similarity: Belongs to the type-B carboxylesterase/lipase family.
KEGG pathways: Cholinergic synapse; Glycerophospholipid metabolism
GO function: cholinesterase activity (IEA)
Domains: Acetylcholinesterase, tetramerisation domain; Alpha/Beta hydrolase fold; Carboxylesterase type B, active site; Carboxylesterase type B, conserved site; Carboxylesterase, type B; Cholinesterase